herpes virus entry mediator
Class: catalytic receptor
Family: Immune checkpoint catalytic receptors; Tumour necrosis factor (TNF) receptor family
Genes: human TNFRSF14; mouse Tnfrsf14; rat Tnfrsf14

Ligands:
1. Endogenous: B and T lymphocyte attenuator [BTLA] (non-selective; human)
2. Endogenous: LIGHT [TNFSF14] (non-selective; human)
3. Endogenous: lymphotoxin-α [LTA] (non-selective; human)

Rank order of potency: TRAF2, TRAF3, TRAF5 (Human)